MNXR184786: reaction in the MetaNetX namespace

Reaction: 1D-myo-inositol 1-phosphate + Alpha-hydroxyphytoceramides = IPC + H2O
Not balanced or not checked.
Compounds:
- 1D-myo-inositol 1-phosphate (MNXM1364687; chebi:58433), C6H11O9P, charge -2, SMILES O=P([O-])([O-])O[C@@H]1[C@H](O)[C@H](O)[C@@H](O)[C@H](O)[C@H]1O
- Alpha-hydroxyphytoceramides (MNXM726459; seedM:cpd22362), C20H39NO5*2, charge 0, SMILES [*]CCCCCCCCCCCCCC[C@@H](O)[C@@H](O)[C@H](CO)NC(=O)[C@H]([*])O
- IPC (MNXM738383; seedM:cpd27295), C47H91NO13P*2, charge -1, SMILES [*]CCCCCCCCCCCCCCCCCCCCC[C@H](O)C(=O)N[C@@H](COP(=O)([O-])O[C@@H]1[C@H](O)[C@H](O)[C@@H](O)[C@H](O)[C@H]1O)[C@H](O)[C@H](O)CCCCCCCCCCCCCC[*]
- H2O (WATER; mnx:WATER), H2O, charge 0, SMILES [H]O[H]

The same reaction in each source database:
- ModelSEED rxn42767: H2O + IPC = H+ + Inositol 1-phosphate + Alpha-hydroxyphytoceramides
